Sequence of events proposed to occur prior to heterotopic ossification within tendons
Heterotopic mineralization (ossification or calcification) in tendinopathy or following surgical tendon trauma. Etienne J O O'Brien, et al. Int J Exp Pathol. 2012 Oct;93(5):319-331. PMC3444988, Figure 1

Sequence of events proposed to occur prior to heterotopic ossification within tendons. Bone morphogenetic protein (BMP)-stimulated release of substance P (SP) leading to mast cell recruitment is likely to be a key event. Following surgical trauma, bone marrow-derived inflammatory cells may be the source of BMPs required to initiate this pathway, whereas in overuse tendinopathy increased intratendinous PGE 2, which in turn promotes BMP production by tendon-derived stem cells (TDSCs), may be the initiator. Mast cells recruited by stimulated sensory neurons may cause accumulation of more inflammatory cells in addition to releasing progenitor cells from neural tissue. Both of these events may predispose the development of ossification. BMPs may also be chemotactic for mononuclear cells, further amplifying the inflammatory response to surgical trauma.

Automatic matches of the figure's words to Homo sapiens gene names (unchecked): BMP1, BMP8A, BMP4, GDF2, BMP10, GDF1, BMP7, BMP2, GDF7, BMP15, GDF3, BMP8B, BMP3, GDF5, BMP5, GDF6, BMP6
